Causal activity model. Organism: Homo sapiens.

1. receptor ligand activity, enabled by LGALS9 [direct assay: PMID 16286920]
   input: CD44 [PMID 37006235]
   occurs in: extracellular region [PMID 20209097]
   part of: NK T cell activation [PMID 37006235]
   directly positively regulates (+) step 2 (CD44 signaling receptor activity) [direct assay: PMID 16286920]
2. signaling receptor activity, enabled by CD44 [direct assay: PMID 37006235]
   input: LCK [PMID 37006235]
   occurs in: plasma membrane (part of natural killer cell) [PMID 20962267]
   part of: NK T cell activation [PMID 37006235]
   directly positively regulates (+) step 3 (LCK non-membrane spanning protein tyrosine kinase activity) [direct assay: PMID 37006235]
3. non-membrane spanning protein tyrosine kinase activity, enabled by LCK [direct assay: PMID 38614099]
   occurs in: cytoplasm (part of natural killer cell) [PMID 38614099]
   part of: NK T cell activation [PMID 37006235]

Gene products: CD44, LCK, LGALS9

Model: Galectin-9-CD44 pair leading to NK cell activation (Human)